The Mannose 6-Phosphate Receptor (M6PR) Family (TC 9.B.247)

Transporter Classification Database family. Class 9: Incompletely Characterized Transport Systems; subclass 9.B: Putative transport proteins. 16 transport systems.

9.B.247.1.1  The cation-dependent mannose-6-phosphate receptor isoform 1 precursorof 277 aas and 1 TMS, M6PR, MPR46, MPRD.
  Example: M6PR of Homo sapiens
  Protein: M6PR (P20645) - Cation-dependent mannose-6-phosphate receptor - Homo sapiens (Human) - 1 TMS - Lysosome membrane / Single-pass type I membrane protein
  Structures: 1JUQ

9.B.247.1.2  The cation-independent mannose 6-phosphate receptor precursor, MPR or IGF2R, of 2491 aas and 2 TMSs. MPR transports phosphorylated lysosomal enzymes from the Golgi complex and the cell surface to lysosomes. Lysosomal enzymes bearing phosphomannosyl residues bind specifically to mannose-6-phosphate receptors in the Golgi apparatus and the resulting receptor-ligand complex is transported to an acidic prelysosomal compartment where the low pH causes dissociation of the complex. This receptor also binds IGF2. It acts as a positive regulator of T-cell coactivation by binding DPP4 (Ikushima et al. 2000).
  Example: MPR of Homo sapiens
  Substrates: protein
  Protein: IGF2R (P11717) - Cation-independent mannose-6-phosphate receptor - Homo sapiens (Human) - 2 TMS - Lysosome membrane / Single-pass type I membrane protein
  Structures: 1E6F, 1GP0, 1GP3, 1GQB, 1JPL, 1JWG, 1LF8, 2CNJ, 2L29, 2L2A, 2M68, 2M6T, 2V5N, 2V5O, 2V5P, 5IEI, 6N5X, 6N5Y, 6P8I, 6Z30, 6Z31, 6Z32

9.B.247.1.3  Cation-dependent mannose-6-phosphate receptor, M6PR, of 300 aas and 1 probable TMS.
  Example: M6PR of Trachymyrmex septentrionalis
  Protein: KYN37875.1 - Cation-dependent mannose-6-phosphate receptor, partial - Trachymyrmex septentrionalis - 3 TMS

9.B.247.1.4  Uncharacterized protein of 291 aas and 1 or 2 probable TMS.
  Example: UP of Fusarium oxysporum (Fusarium vascular wilt)
  Protein: F9G0E8 - Uncharacterized protein - Fusarium oxysporum (strain Fo5176) (Fusarium vascular wilt) - 2 TMS

9.B.247.1.5  Autophgy-like protein of 195 aas and 1 TMS.
  Example: Autophagy-like protein of Arabidopsis thaliana (Mouse-ear cress)
  Protein: AT2G40316 (F4IH20) - Autophagy-like protein - Arabidopsis thaliana (Mouse-ear cress) - 2 TMS

9.B.247.1.6  Cation-independent mannose-6-phosphate receptor-like protein of 2389 aas and 2 TMSs, MPR.
  Example: MPR of Sinocyclocheilus rhinocerous
  Protein: XP_016411975.1 - PREDICTED: cation-independent mannose-6-phosphate receptor-like - Sinocyclocheilus rhinocerous - 1 TMS

9.B.247.1.7  Uncharacterized protein of 255 aas and 1 TMS.
  Example: UP of Dictyostelium discoideum (Slime mold)
  Protein: DDB_G0292610 (Q54CZ8) - Uncharacterized protein - Dictyostelium discoideum (Slime mold) - 3 TMS

9.B.247.1.8  Uncharacterized protein of 965 aas and 2 - 3 TMSs. The first 360 aas resemble kinesin-1 (TC# 1.P.1.1.1) while the last 100 residues resemble the last 100 residues in other members of family 9.B.247 (The Mannose 6-P Receptor) Family, including the C-terminal 2 TMSs.
  Example: kinesin homologue of Paramecium tetraurelia
  Protein: GSPATT00035560001 (A0C6L4) - Uncharacterized protein - Paramecium tetraurelia - 2 TMS

9.B.247.1.9  Uncharacterized protein of 275 aas and 2 - 3 TMSs.
  Example: UP of Trypanosoma cruzi
  Protein: EKG03604.1 - hypothetical protein TCSYLVIO_005350 - Trypanosoma cruzi - 3 TMS

9.B.247.2.1  Endosome/lysosome-associated apoptosis and autophagy regulator 1, isoform 2; inceptor, of 926 aas and 1 TMS near the C-terminus. Inceptor facilitates acrosomal vesicle formation in spermatids and is required for male fertility (Bilekova et al. 2023).
  Example: Inceptor of Homo sapiens
  Protein: NP_001253977.2 - endosome/lysosome-associated apoptosis and autophagy regulator 1 isoform 2 - Homo sapiens - 1 TMS

9.B.247.2.2  Uncharacterized proteini iof 1609 aas and 1 C-terminal TMS.
  Example: UP of Anaeramoeba ignava
  Protein: KAJ5069915.1 - hypothetical protein M0811_11427 - Anaeramoeba ignava - 1 TMS

9.B.247.2.3  Uncharacterized protein of 948 aas and 1 C-terminal TMS.
  Example: UP of Guillardia theta
  Protein: XP_005838676.1 - hypothetical protein GUITHDRAFT_102302 - Guillardia theta CCMP2712 - 1 TMS

9.B.247.2.4  Uncharacterized protein of 1057 aas and 1 C-terminal TMS.
  Example: UP of Rotaria sordida
  Protein: CAF1326937.1 - unnamed protein product - Rotaria sordida - 1 TMS

9.B.247.2.5  Uncharacterized protein of 985 aas and 1 C-terminal TMS.
  Example: UP of Closterium sp.
  Protein: CAI5462153.1 - unnamed protein product - Closterium sp. Yama58-4 - 1 TMS

9.B.247.2.6  Uncharacterized protein of 1025 aas and 1 C-terminal TMS.
  Example: UP of Aphanomyces stellatus
  Protein: KAF0690433.1 - hypothetical protein As57867_018103 - Aphanomyces stellatus - 2 TMS

9.B.247.2.7  Uncharacterized protein of 1167 aas and 1 C-terminal TMS.
  Example: UP of Diplonema papillatum
  Protein: KAJ9457616.1 - hypothetical protein DIPPA_15802 - Diplonema papillatum - 1 TMS